A human disease entry

Pathogens
Fonsecaea pedrosoi
Fonsecaea compactum
Cladosporium carrionii
Phialophora verrucosa
Rhinocladiella aquaspersa

Drugs
Ketoconazole

Name of this disease: Chromomycosis
KEGG disease H01520
Also called: Chromoblastomycosis
Category: Fungal infectious disease

Chromomycosis, also known as Chromoblastomycosis, is a chronic fungal infection of the skin and the subcutaneous tissue caused by a transcutaneous traumatic inoculation of a specific group of dematiaceous fungi usually found in tropical and subtropical areas. Main etiological agents belong to Fonsecaea and Cladophialophora genus and, while scattered cases have been reported in Phialophora, Rhinocladiella and Exophiala genus.

Classification
Human diseases in ICD-11 classification > 01 Certain infectious or parasitic diseases > Mycoses > 1F24  Chromoblastomycosis
Genome-based classification of infectious diseases > Fungal infections (mycosis) > Infections caused by ascomycetes

Cross-references
ICD-11: 1F24
ICD-10: B43
MeSH: D002862

References
Queiroz-Telles F. CHROMOBLASTOMYCOSIS: A NEGLECTED TROPICAL DISEASE. Rev Inst Med Trop Sao Paulo 57 Suppl 19:46-50 (2015) doi:10.1590/S0036-46652015000700009
